MNXR171307: amino-acid racemase

Reaction: L-leucine (MNXM1106761) = D-leucine (MNXM8497)
Mass and charge balanced.
EC numbers: 5.1.1.10 (amino-acid racemase)

The same reaction in each source database:
- MetaCyc RXN-20895: L-leucine <=> D-leucine
- Rhea 59396: L-leucine = D-leucine
